tmem33 (ZFIN:ZDB-GENE-030131-5425)
Organism: Danio rerio
Type: Gene Ontology causal activity model

Annotated activities:
- tmem33 acts causally upstream of or within regulation of vascular endothelial growth factor receptor signaling pathway [mutant phenotype: PMID 30760708]
- tmem33 acts causally upstream of or within regulation of sprouting angiogenesis [mutant phenotype: PMID 30760708]
- tmem33 acts causally upstream of or within regulation of store-operated calcium channel activity [mutant phenotype: PMID 30760708]